MAP kinase-activated protein kinase 2 (gene MAPKAPK2, UniProt P49137, HMDBP02904, locus 1q32); also called MAPK-activated protein kinase 2, MAPKAP kinase 2, MAPKAPK-2, MK2

Organism: Homo sapiens
Type: enzyme
EC: 2.7.11.1
General function: Involved in protein kinase activity
Specific function: Its physiological substrate seems to be the small heat shock protein (HSP27/HSP25). In vitro can phosphorylate glycogen synthase at 'Ser-7' and tyrosine hydroxylase (on 'Ser-19' and 'Ser-40'). This kinase phosphorylates Ser in the peptide sequence, Hyd-X-R-X(2)-S, where Hyd is a large hydrophobic residue. Mediates both ERK and p38 MAPK/MAPK14 dependent neutrophil responses. Participates in TNF alpha-stimulated exocytosis of secretory vesicles in neutrophils. Plays a role in phagocytosis-induced respiratory burst activity
Domains: Pkinase (PF00069)

Associated metabolites
Adenosine triphosphate; ADP

Gene Ontology
Function: transferase activity, transferring phosphorus-containing groups; atp binding; adenyl ribonucleotide binding; adenyl nucleotide binding; purine nucleoside binding; nucleoside binding; kinase activity; protein serine/threonine kinase activity; transferase activity; catalytic activity; binding; protein kinase activity
Process: metabolic process; protein amino acid phosphorylation; cellular metabolic process; phosphorus metabolic process; phosphate metabolic process; phosphorylation

References
PMID 15489334, PMID 16710414, PMID 17287340, PMID 17344846, PMID 8179591, PMID 8280084, PMID 14499342, PMID 15094067